cyp3a65 (ZFIN:ZDB-GENE-050604-1)
Organism: Danio rerio
Type: Gene Ontology causal activity model

Annotated activities:
- cyp3a65 acts causally upstream of or within response to xenobiotic stimulus [PMID 15922010]